cholesteryl palmitate (Homo sapiens): relations recorded in HumanCyc
These relations were computed from reaction records, so a cited paper may support only one of the underlying steps.

cholesteryl palmitate is produced from cholesterol [PMID 2760547, 7822296, 9242919]; palmitoyl-CoA(4-) [PMID 2760547, 7822296, 9242919].